Regulon: prpR regulon
Organism: Escherichia coli str. K-12 substr. MG1655
Source: Abasy Atlas
Regulator gene: b0330, DNA-binding transcriptional dual regulator PrpR

Activated targets (4):
- prpB (b0331), 2-methylisocitrate lyase: strong evidence
- prpD (b0334), 2-methylcitrate dehydratase: strong evidence
- prpE (b0335), propionyl-CoA synthetase: strong evidence
- prpC (b0333), 2-methylcitrate synthase: strong evidence

Repressed targets (1):
- prpR (b0330), PrpR DNA-binding transcriptional dual regulator: strong evidence
